# PdhR regulon

Organism: Pseudoalteromonas atlantica T6c
Source: RegPrecise 3
Regulator type: Transcription factor
Regulation mode: repressor
Size: 4 genes in 1 operons
Method: comparative genomics reconstruction; positions are relative to the first gene's start codon

Regulated operons:
Operon pdhR-aceE-aceF-lpdA
  Site: ATTGGTCTTACCAAT at -79 (score 6)
  pdhR (Patl_3349): Pyruvate dehydrogenase complex repressor
  aceE (Patl_3350): Pyruvate dehydrogenase E1 component (EC 1.2.4.1)
  aceF (Patl_3351): Dihydrolipoamide acetyltransferase component of pyruvate dehydrogenase complex (EC 2.3.1.12)
  lpdA (Patl_3352): Dihydrolipoamide dehydrogenase of pyruvate dehydrogenase complex (EC 1.8.1.4)

Biological process: Pyruvate metabolism
Effector: Pyruvate
Regulator family: GntR/Others
Regulator locus tag: Patl_3349
Regulog: PdhR - Alteromonadales
